# Triosephosphate Isomerase Deficiency (SMP0000563, PW000539)

Organism: Homo sapiens
Category: Metabolite Pathway / Disease

## Summary
Triosephosphate isomerase deficiency is a genetic disorder caused by a mutation in the TPI1 gene. The mutation of this gene causes the production of enzymes that are unstable or enzymes that have reduced activity. This means that cells have reduced energy supplies as glycolysis is compromised. This disorder causes anemia, movement problems and muscle weakness. As a result of the lack of red blood cells to carry oxygen through the body, patients may experience fatigue and shortness of breath. Movement problems appear in early infancy, typically before the age of 2 in patients with this disorder. Treatment includes blood transfusions.

## Reactions
1. Transport: Phosphate [Endoplasmic Reticulum] => Phosphate [Cytosol]
2. Transport: Malic acid [Mitochondrial Matrix] + Oxoglutaric acid [Mitochondrial Intermembrane Space] => Malic acid [Mitochondrial Intermembrane Space] + Oxoglutaric acid [Mitochondrial Matrix]; transporter: Mitochondrial 2-oxoglutarate/malate carrier protein (SLC25A11)
3. NAD [Mitochondrion] + Malic acid [Mitochondrion] <=> Oxalacetic acid [Cytosol] + Hydrogen Ion [Cytosol] + NADH [Cytosol]; enzyme: Malate dehydrogenase, mitochondrial (MDH2) in Cytosol; EC 1.1.1.37
4. Oxalacetic acid + Guanosine triphosphate <=> Guanosine diphosphate + Carbon dioxide + Phosphoenolpyruvic acid; enzyme: Phosphoenolpyruvate carboxykinase, cytosolic [GTP] (PCK1); EC 4.1.1.32; in Cytosol
5. Transport: Phosphoenolpyruvic acid [Cytosol] => Phosphoenolpyruvic acid [Mitochondrial Matrix]
6. α-D-Glucose <=> β-D-Glucose; enzyme: Aldose 1-epimerase (GALM); EC 5.1.3.3; in Cytosol
7. Adenosine triphosphate + β-D-Glucose => Adenosine diphosphate + β-D-Glucose 6-phosphate; enzyme: Hexokinase-2 (HK2); EC 2.7.1.1; in Cytosol
8. β-D-Glucose 6-phosphate <=> Fructose 6-phosphate; enzyme: Glucose-6-phosphate isomerase (GPI); EC 5.3.1.9; in Cytosol
9. Fructose 6-phosphate <=> Glucose 6-phosphate; enzyme: Glucose-6-phosphate isomerase (GPI); EC 5.3.1.9; in Cytosol
10. Transport: Glucose 6-phosphate [Cytosol] => Glucose 6-phosphate [Endoplasmic Reticulum]; transporter: Glucose-6-phosphate translocase (SLC37A4)
11. Glucose 6-phosphate + Water <=> Phosphate + D-Glucose; enzyme: Glucose-6-phosphatase (G6PC1); EC 3.1.3.9; in Cytosol
12. Transport: D-Glucose [Cytosol] => D-Glucose; transporter: Solute carrier family 2, facilitated glucose transporter member 2 (SLC2A2)
13. Glucose 1-phosphate + Water => Phosphate + D-Glucose; enzyme: Glucose-6-phosphatase (G6PC1); EC 3.1.3.9; in Cytosol
14. Fructose 1,6-bisphosphate + Water => Phosphate + Fructose 6-phosphate; enzyme: Fructose-1,6-bisphosphatase 1 (FBP1); EC 3.1.3.11; in Cytosol
15. Fructose 1,6-bisphosphate <=> Dihydroxyacetone phosphate + D-Glyceraldehyde 3-phosphate; enzyme: Fructose-bisphosphate aldolase A (ALDOA); EC 4.1.2.13; in Cytosol
16. NAD + Phosphoric acid + D-Glyceraldehyde 3-phosphate <=> NADH + Glyceric acid 1,3-biphosphate; enzyme: Glyceraldehyde-3-phosphate dehydrogenase (GAPDH); in Cytosol
17. Glyceric acid 1,3-biphosphate <=> 2,3-Diphosphoglyceric acid; enzyme: Bisphosphoglycerate mutase (BPGM); in Cytosol
18. 2,3-Diphosphoglyceric acid + Water <=> Phosphate + 3-Phosphoglyceric acid; enzyme: Phosphoglycerate mutase 1 (PGAM1); in Cytosol
19. 3-Phosphoglyceric acid <=> 2-Phospho-D-glyceric acid; enzyme: Phosphoglycerate mutase 2 (PGAM2); in Cytosol
20. 2-Phospho-D-glyceric acid <=> Phosphoenolpyruvic acid + Water; enzyme: Alpha-enolase (ENO1); EC 4.2.1.11; in Cytosol
21. Adenosine triphosphate + 3-Phosphoglyceric acid => Adenosine diphosphate + Glyceric acid 1,3-biphosphate; enzyme: Pantothenate kinase 1 (PANK1); EC 2.7.1.33; in Cytosol
22. 2,3-Diphosphoglyceric acid + Water <=> Phosphate + 3-Phosphoglyceric acid; enzyme: Bisphosphoglycerate mutase (BPGM); in Cytosol
23. Dihydroxyacetone phosphate <=> D-Glyceraldehyde 3-phosphate; enzyme: Triosephosphate isomerase (TPI1); EC 5.3.1.1; in Cytosol
24. Glucose 1-phosphate <=> Glucose 6-phosphate; enzyme: Phosphoglucomutase-1 (PGM1); EC 5.4.2.2; in Cytosol
25. NAD + L-Lactic acid <=> Pyruvic acid + Hydrogen Ion + NADH; enzyme: L-lactate dehydrogenase A chain (LDHA); EC 1.1.1.27; in Cytosol
26. Transport: Pyruvic acid [Cytosol] => Pyruvic acid [Mitochondrial Matrix]; transporter: Mitochondrial pyruvate carrier 1 (MPC1)
27. Adenosine triphosphate + Hydrogen carbonate + Pyruvic acid => Adenosine diphosphate + Phosphate + Oxalacetic acid; enzyme: Pyruvate carboxylase, mitochondrial (PC); EC 6.4.1.1; in Mitochondrion
28. Adenosine triphosphate + α-D-Glucose => Glucose 6-phosphate + Adenosine diphosphate; enzyme: Hexokinase-2 (HK2); EC 2.7.1.1; in Cytosol

## Linked pathways
Thiamine Metabolism (SMP0000076) via D-Glyceraldehyde 3-phosphate, Phosphoenolpyruvic acid; Pentose Phosphate Pathway (SMP0000031) via D-Glucose, D-Glyceraldehyde 3-phosphate; Glycerolipid Metabolism (SMP0000039) via D-Glyceraldehyde 3-phosphate, 3-Phosphoglyceric acid; Galactose Metabolism (SMP0000043) via D-Glucose, D-Glyceraldehyde 3-phosphate; Alanine Metabolism (SMP0000055) via Pyruvic acid; Starch and Sucrose Metabolism (SMP0000058) via Glucose 1-phosphate; Aspartate Metabolism (SMP0000067) via Pyruvic acid; Fructose and Mannose Degradation (SMP0000064) via D-Glyceraldehyde 3-phosphate, Fructose 6-phosphate; Pyruvate Metabolism (SMP0000060) via Pyruvic acid; Phenylalanine and Tyrosine Metabolism (SMP0000008) via Phosphoenolpyruvic acid; Tyrosine Metabolism (SMP0000006) via Pyruvic acid; Nucleotide Sugars Metabolism (SMP0000010) via Glucose 1-phosphate; Propanoate Metabolism (SMP0000016) via L-Lactic acid; Pantothenate and CoA Biosynthesis (SMP0000027) via Pyruvic acid

## Proteins
Mitochondrial pyruvate carrier 1 (MPC1, Q9Y5U8); Phosphoglycerate mutase 2 (PGAM2, P15259); Phosphoglycerate mutase 1 (PGAM1, P18669); Bisphosphoglycerate mutase (BPGM, P07738); Glucose-6-phosphatase (G6PC1, P35575); Pyruvate carboxylase, mitochondrial (PC, P11498); Hexokinase-2 (HK2, P52789); Fructose-1,6-bisphosphatase 1 (FBP1, P09467); Glucose-6-phosphate isomerase (GPI, P06744); Glucose-6-phosphate translocase (SLC37A4, O43826); Glyceraldehyde-3-phosphate dehydrogenase (GAPDH, P04406); Aldose 1-epimerase (GALM, Q96C23); Phosphoenolpyruvate carboxykinase, cytosolic [GTP] (PCK1, P35558); Pantothenate kinase 1 (PANK1, Q8TE04); Solute carrier family 2, facilitated glucose transporter member 2 (SLC2A2, P11168); Triosephosphate isomerase (TPI1, P60174); Fructose-bisphosphate aldolase A (ALDOA, P04075); Malate dehydrogenase, mitochondrial (MDH2, P40926); L-lactate dehydrogenase A chain (LDHA, P00338); Alpha-enolase (ENO1, P06733); Phosphoglucomutase-1 (PGM1, P36871); Mitochondrial 2-oxoglutarate/malate carrier protein (SLC25A11, Q02978)

## Metabolites
2,3-Diphosphoglyceric acid; 2-Phospho-D-glyceric acid; 3-Phosphoglyceric acid; Adenosine diphosphate; Adenosine triphosphate; Carbon dioxide; D-Glucose; D-Glyceraldehyde 3-phosphate; Dihydroxyacetone phosphate; Fructose 1,6-bisphosphate; Fructose 6-phosphate; Glucose 1-phosphate; Glucose 6-phosphate; Glyceric acid 1,3-biphosphate; Guanosine diphosphate; Guanosine triphosphate; Hydrogen Ion; Hydrogen carbonate; L-Lactic acid; Malic acid; NAD; NADH; Oxalacetic acid; Oxoglutaric acid; Phosphate; Phosphoenolpyruvic acid; Phosphoric acid; Pyruvic acid; Water; α-D-Glucose; β-D-Glucose; β-D-Glucose 6-phosphate

## References
PMID 21215915, PMID 17424909, PMID 12754525, PMID 17403374, PMID 15744310, PMID 17609368, PMID 17347648, PMID 18036349, PMID 16679291, PMID 17646210, PMID 30589893, PMID 3399500, PMID 14702039